MNXR157653: Galactolipid galactosyltransferase(16:1(9Z)/16:1(9Z))

Reaction: 2 1,2-Diacyl-3-beta-D-galactosyl-sn-glycerol (n-C16 1) (MNXM146469) = Digalactosyl-diacylglycerol(n-C16 1) (MNXM147087) + 1,2-Diacyl-sn-glycerol (dihexadec-9-enoyl, n-C16:1) (MNXM3774)
Not balanced or not checked.
Compounds:
- 1,2-Diacyl-3-beta-D-galactosyl-sn-glycerol (n-C16 1) (MNXM146469; biggM:mgdg161)
- Digalactosyl-diacylglycerol(n-C16 1) (MNXM147087; biggM:dgdg161)
- 1,2-Diacyl-sn-glycerol (dihexadec-9-enoyl, n-C16:1) (MNXM3774; biggM:12dgr161), C35H64O5, charge 0, SMILES CCCCCCC=CCCCCCCCC(=O)OCC(CO)OC(=O)CCCCCCCC=CCCCCCC

The same reaction in each source database:
- BiGG GGGT_HDE_HDE_4_h (Galactolipid galactosyltransferase(16:1(9Z)/16:1(9Z))): 1,2-Diacyl-sn-glycerol (dihexadec-9-enoyl, n-C16:1) + Digalactosyl-diacylglycerol(n-C16 1) = 2 1,2-Diacyl-3-beta-D-galactosyl-sn-glycerol (n-C16 1)
- BiGG MGT161 (3-beta-D-Galactosyl-1,2-diacylglycerol mono-beta-D-galactosyldiacyl glycerol beta-D-galactosyltransferase (n-C16 1)): 1,2-Diacyl-sn-glycerol (dihexadec-9-enoyl, n-C16:1) + Digalactosyl-diacylglycerol(n-C16 1) = 2 1,2-Diacyl-3-beta-D-galactosyl-sn-glycerol (n-C16 1)
